HKR1 (SGD:S000002828)
GO-CAM causal activity model. Organism: Saccharomyces cerevisiae S288C.

Annotated activities:
- HKR1 acts in osmosensory signaling pathway via Sho1 osmosensor [PMID 17627274]
- HKR1 acts in fungal-type cell wall organization [PMID 8550469]
- HKR1 acts in hyperosmotic response [PMID 17627274]
- HKR1 acts in cellular bud site selection [PMID 8550469]
- HKR1 acts in (1->3)-beta-D-glucan biosynthetic process [PMID 8550469]
- HKR1 has osmosensor activity [PMID 17627274]
Other statements:
- HKR1 (located in plasma membrane) [PMID 8550469]
- HKR1 (located in site of polarized growth) [PMID 17627274]